MGLL (monoglyceride lipase)
Signalling relations curated in SPIKE. Organism: Homo sapiens.

Interacts with: CHGB (IP) [PMID 16169070]